Organism: Homo sapiens
Assembly: Heterotrimer

Components:
- PRKAB2 (5'-AMP-activated protein kinase subunit beta-2, UniProt O43741), 1 copy
- PRKAA2 (5'-AMP-activated protein kinase catalytic subunit alpha-2, UniProt P54646), 1 copy
- PRKAG2 (5'-AMP-activated protein kinase subunit gamma-2, UniProt Q9UGJ0), 1 copy

EC: 2.7.11.1
Rhea reactions: RHEA:46608
Reactome: R-HSA-6805467, R-HSA-380961
ChEMBL targets: CHEMBL4106158
hu.MAP: huMAP3_01652.1
Evidence: biological system reconstruction evidence based on paralogy evidence used in manual assertion (ECO:0005546)
References: PMID 25412657, PMID 30423971

Complex: AMPK complex, alpha2-beta2-gamma2 variant
Complex Portal accession: CPX-5845
Also called: AMPK complex; AMP-activated protein kinase complex

Energy sensor serine/threonine kinase that plays a key role in regulating cellular energy metabolism. Energy stress manifests as a drop in the ratio of adenosine triphosphate (ATP) to AMP/ADP, which activates AMPK's kinase activity, allowing it to upregulate ATP-generating catabolic pathways and to reduce energy-consuming catabolic pathways and cellular programs: inhibits protein, carbohydrate and lipid biosynthesis, as well as cell growth and proliferation. AMPK acts via direct phosphorylation of metabolic enzymes, and by longer-term effects via phosphorylation of transcription regulators.

Properties: Heterotrimer consisting of a catalytic alpha-subunit (PRKAA1 or PRKAA2), a scaffolding beta-subunit (PRKAB1 or PRKAB2) and a regulatory gamma-subunit (PRKAG1, PRKAG2 or PRKAG3) subunits. The beta scaffolding subunit mediates AMPK assembly by bridging alpha and gamma subunits. Alterations in AMP/ATP ratio are sensed by the gamma subunit through four cystathionine beta-synthase (CBS) motifs forming three AMP binding sites, two of which are exchangeable with ATP. The alpha catalytic subunit contains an N-terminal Ser/Thr kinase domain (KD), a putative autoinhibitory domain (AID) and a C-terminal region required for beta subunit binding. AMPK is activated (approximately 1000-fold) via phosphorylation of a conserved threonine in the activation loop of the KD by upstream protein kinases. Binding of AMP to the non-catalytic gamma subunit results in allosteric activation, inducing phosphorylation on Thr-172 of the alpha subunit.

Gene Ontology: AMP-activated protein kinase activity (GO:0004679); ATP binding (GO:0005524); nucleotide-activated protein kinase complex (GO:0031588); AMP binding (GO:0016208)